Left side:
- a 5'-end 5'-dephospho-ribonucleotidyl-ribonucleotide-RNA: GENERIC:19670; reactive part 5'-end 5'-hydroxy-ribonucleotidyl-ribonucleotide residue (CHEBI:231871)
- H2O [water]: CHEBI:15377; formula H2O, charge 0; SMILES O
Right side:
- a ribonucleoside 3'-phosphate [ribonucleoside 3'-monophosphate(2−)]: CHEBI:13197; formula C5H8O7PR, charge -2; SMILES [1*][C@@H]1O[C@H](CO)[C@@H](OP(=O)([O-])[O-])[C@H]1O
- a 5'-end dephospho-ribonucleoside-RNA: GENERIC:13936; reactive part 5'-end 5'-dephospho ribonucleotide residue (CHEBI:138284)
- H(+) [hydron]: CHEBI:15378; formula H, charge 1; SMILES [H+]
Reaction SMILES (left to right): *O[C@H]1[C@@H](O)[C@H](*)O[C@@H]1COP(=O)([O-])O[C@H]1[C@@H](O)[C@H](*)O[C@@H]1CO.[H]O[H]>>[1*][C@@H]1O[C@H](CO)[C@@H](OP(=O)([O-])[O-])[C@H]1O.*O[C@H]1[C@@H](O)[C@H](*)O[C@@H]1CO.[H+]
Status: approved, chemically balanced.

Enzymes curated in Swiss-Prot (10 proteins, 8 organisms):
- Homo sapiens (Human): PLD3, 5'-3' exonuclease PLD3 (Q8IV08; physiological direction left-to-right; experimental; PMID:34620855); PLD4, 5'-3' exonuclease PLD4 (Q96BZ4; physiological direction left-to-right; experimental; PMID:34620855, PMID:38697119, PMID:40931063)
- Mus musculus (Mouse): Pld3, 5'-3' exonuclease PLD3 (O35405; physiological direction left-to-right; experimental; PMID:34620855); Pld4, 5'-3' exonuclease PLD4 (Q8BG07; physiological direction left-to-right; experimental; PMID:34620855)
- Bos taurus (Bovine): PLD3, 5'-3' exonuclease PLD3 (Q2KJJ8; physiological direction left-to-right; by similarity)
- Macaca fascicularis (Crab-eating macaque) (Cynomolgus monkey): PLD3, 5'-3' exonuclease PLD3 (Q4R583; physiological direction left-to-right; by similarity)
- Pongo abelii (Sumatran orangutan) (Pongo pygmaeus abelii): PLD3, 5'-3' exonuclease PLD3 (Q5R4Y7; physiological direction left-to-right; by similarity)
- Rattus norvegicus (Rat): Pld3, 5'-3' exonuclease PLD3 (Q5FVH2; physiological direction left-to-right; by similarity)
- Xenopus laevis (African clawed frog): pld3, 5'-3' exonuclease PLD3 (Q6PB03; physiological direction left-to-right; by similarity)
- Xenopus tropicalis (Western clawed frog) (Silurana tropicalis): pld3, 5'-3' exonuclease PLD3 (Q640B3; physiological direction left-to-right; by similarity)

Literature: PMID:38697119, PMID:34620855

These participants make up RHEA:81375: a 5'-end 5'-dephospho-ribonucleotidyl-ribonucleotide-RNA + H2O = a ribonucleoside 3'-phosphate + a 5'-end dephospho-ribonucleoside-RNA + H(+)
